Canonical glycolysis (Dmel)
GO-CAM causal activity model. Organism: Drosophila melanogaster.

Activities:
1. glucokinase activity, enabled by Hex-A [direct assay: PMID 6768723]
   alpha-D-glucose => alpha-D-glucose 6-phosphate(2-) [FB:FBrf0035134, PMID 6768723]
   occurs in: cytosol [GO_REF:0000024]
   part of: glycolytic process [PMID 17159148]

2. glucokinase activity, enabled by Hex-C [direct assay: PMID 6768723]
   alpha-D-glucose => alpha-D-glucose 6-phosphate(2-) [FB:FBrf0035134, PMID 6768723]
   occurs in: cytosol [GO_REF:0000024]
   part of: glycolytic process [GO_REF:0000024]

3. glucose-6-phosphate isomerase activity, enabled by Pgi [direct assay: PMID 109448]
   alpha-D-glucose 6-phosphate(2-) + alpha-D-glucose 6-phosphate(2-) => beta-D-fructofuranose 6-phosphate(2-) [FB:FBrf0033426, PMID 109448]
   occurs in: cytosol [PMID 109448]
   part of: glycolytic process [PMID 17159148]

4. 6-phosphofructokinase activity, enabled by Pfk [mutant phenotype: PMID 7929140]
   beta-D-fructofuranose 6-phosphate(2-) => beta-D-fructofuranose 1,6-bisphosphate(4-) [FB:FBrf0076706, PMID 7929140]
   occurs in: cytosol [GO_REF:0000024]
   part of: glycolytic process [GO_REF:0000024]

5. fructose-bisphosphate aldolase activity, enabled by Aldo [direct assay: PMID 2128175]
   beta-D-fructofuranose 1,6-bisphosphate(4-) => D-glyceraldehyde 3-phosphate(2-) + glycerone phosphate(2-) [FB:FBrf0051226, PMID 2128175]
   occurs in: cytosol [PMID 25294944]
   part of: glycolytic process [PMID 8435847]

6. triose-phosphate isomerase activity, enabled by Tpi [direct assay: PMID 23641070]
   glycerone phosphate(2-) => D-glyceraldehyde 3-phosphate(2-) [FB:FBrf0222114, PMID 23641070]
   occurs in: cytosol [GO_REF:0000024]
   part of: glycolytic process [PMID 17159148]

7. glyceraldehyde-3-phosphate dehydrogenase (NAD+) (phosphorylating) activity, enabled by Gapdh2 [genetic interaction: PMID 2984203]
   D-glyceraldehyde 3-phosphate(2-) => 3-phosphonato-D-glyceroyl phosphate(4-) [FB:FBrf0042918, PMID 2984203]
   occurs in: cytosol [GO_REF:0000024]
   part of: glycolytic process [GO_REF:0000024]

8. phosphoglycerate kinase activity, enabled by Pgk [sequence similarity: GO_REF:0000024]
   3-phosphonato-D-glyceroyl phosphate(4-) + ADP(3-) => ATP(4-) + 3-phosphonato-D-glycerate(3-) [FB:FBrf0098301, PMID 9305763]
   occurs in: cytosol [GO_REF:0000024]
   part of: glycolytic process [PMID 37011211]

9. phosphoglycerate mutase activity, enabled by Pgam1 [sequence similarity: GO_REF:0000024]
   3-phosphonato-D-glycerate(3-) => 2-phosphonato-D-glycerate(3-) [FB:FBrf0255270, GO_REF:0000024]
   occurs in: cytosol [GO_REF:0000024]
   part of: glycolytic process [PMID 24191061]

10. phosphopyruvate hydratase activity, enabled by Eno [sequence similarity: GO_REF:0000024]
   2-phosphonato-D-glycerate(3-) => phosphonatoenolpyruvate [FB:FBrf0255270, GO_REF:0000024]
   occurs in: cytosol [GO_REF:0000024]
   part of: glycolytic process [GO_REF:0000024]

11. pyruvate kinase activity, enabled by Pyk [mutant phenotype: PMID 17159148]
   phosphonatoenolpyruvate => pyruvate (located in cytosol) [FB:FBrf0192094, PMID 17159148]
   occurs in: cytosol [PMID 14668392]
   part of: glycolytic process [PMID 17159148]

Gene products: Aldo, Eno, Gapdh2, Hex-A, Hex-C, Pfk, Pgam1, Pgi, Pgk, Pyk, Tpi